Candidate Homo sapiens genes, from OCR of the figure and alias matching: GAB2, FAS, RUNX2

Caption: Mechanisms of GLP-1 effects on bone. In MSCs and osteoblasts, GLP-1 activates intracellular signaling pathways by binding to its receptors. After GLP-1R is activated, it stimulates adenylate cyclase to convert ATP into cAMP and then activates downstream PKA signals. Then, PKA continues to increase the phosphorylation of ERK, P38, JNK, and β-catenin, causing them to enter the nucleus to stimulate the expression of osteogenesis-related genes and promote bone formation. In osteoclasts, when GLP-1 binds to GLP-1R, it inhibits the activity of the intracellular MAPK pathway and NF-κB pathway. The former downregulates the transcription of c-Fos to inhibit osteoclast formation, while the latter downregulates the expression of downstream osteoclast marker genes mediated by NFATc1 and NFATc1 to inhibit bone resorption. In addition, GLP-1 directly inhibits the activity of RANKL, thus inhibiting the activity of the NF-κB pathway. OPG and RANKL secreted by osteoblasts and osteoclasts are important signaling pathways that mediate the balance between bone resorption and bone formation, and a proper state of balance is conducive to maintaining bone homeostasis
Paper: Effect of gut hormones on bone metabolism and their possible mechanisms in the treatment of osteoporosis. Hongyu Liu, et al. Front Pharmacol. 2024;15(NA). PMC11079205, F3
Pathway figure: GLP-1 effects on bone
